# Amaryllisine
KEGG compound C08516

## Properties
Formula: C18H23NO4
Exact mass: 317.1627
Mol weight: 317.38

## Classification
Phytochemical compounds > Alkaloids > Alkaloids derived from tyrosine > Isoquinoline alkaloids

## Cross-references
CAS: 6874-70-0
PubChem: 10709
KNApSAcK: C00001560
NIKKAJI: J92.891G
